RHEA:49140: dTDP-4-dehydro-2,6-dideoxy-D-glucose 3-dehydratase

Enzyme classification: EC 4.2.1.164, dTDP-4-dehydro-2,6-dideoxy-D-glucose 3-dehydratase
Equation: dTDP-4-dehydro-2,6-dideoxy-alpha-D-glucose + 2 reduced [2Fe-2S]-[ferredoxin] + 2 H(+) = dTDP-4-dehydro-2,3,6-trideoxy-alpha-D-hexopyranose + 2 oxidized [2Fe-2S]-[ferredoxin] + H2O
Left side:
- dTDP-4-dehydro-2,6-dideoxy-alpha-D-glucose [dTDP-4-dehydro-2,6-dideoxy-α-D-glucose(2−)]: CHEBI:84537; formula C16H22N2O14P2, charge -2; SMILES Cc1cn([C@H]2C[C@H](O)[C@@H](COP(=O)([O-])OP(=O)([O-])O[C@@H]3C[C@@H](O)C(=O)[C@@H](C)O3)O2)c(=O)[nH]c1=O
- 2 x reduced [2Fe-2S]-[ferredoxin]: GENERIC:10001; reactive part [2Fe-2S](1+) (CHEBI:33738)
- 2 x H(+) [hydron]: CHEBI:15378; formula H, charge 1; SMILES [H+]
Right side:
- dTDP-4-dehydro-2,3,6-trideoxy-alpha-D-hexopyranose [dTDP-4-dehydro-2,3,6-trideoxy-α-D-glucose(2−)]: CHEBI:90944; formula C16H22N2O13P2, charge -2; SMILES Cc1cn([C@H]2C[C@H](O)[C@@H](COP(=O)([O-])OP(=O)([O-])O[C@@H]3CCC(=O)[C@@H](C)O3)O2)c(=O)[nH]c1=O
- H2O [water]: CHEBI:15377; formula H2O, charge 0; SMILES O
- 2 x oxidized [2Fe-2S]-[ferredoxin]: GENERIC:10000; reactive part [2Fe-2S](2+) (CHEBI:33737)
Reaction SMILES (left to right): CC1=CN([C@H]2C[C@H](O)[C@@H](COP(=O)([O-])OP(=O)([O-])O[C@@H]3C[C@@H](O)C(=O)[C@@H](C)O3)O2)C(=O)NC1=O.S1[Fe]S[Fe+]1.S1[Fe]S[Fe+]1.[H+].[H+]>>CC1=CN([C@H]2C[C@H](O)[C@@H](COP(=O)([O-])OP(=O)([O-])O[C@@H]3CCC(=O)[C@@H](C)O3)O2)C(=O)NC1=O.S1[Fe+]S[Fe+]1.S1[Fe+]S[Fe+]1.[H]O[H]
Status: approved, chemically balanced.
Cross-references: MetaCyc RXN-12406

Enzymes curated in Swiss-Prot (1 proteins, 1 organisms):
- Saccharopolyspora spinosa: spnQ, dTDP-4-dehydro-2,6-dideoxy-D-glucose 3-dehydratase (Q9ALN8; experimental; PMID:18345667)

Literature: PMID:18345667, PMID:17076492
